MNXR107323: retinal:oxygen oxidoreductase

Reaction: all-trans-retinal (MNXM1364167) + O2 (MNXM735438) + H2O (WATER) = all-trans-retinoate (MNXM1364381) + H(+) (MNXM1) + H2O2 (MNXM732620)
Mass and charge balanced.
Compounds:
- all-trans-retinal (MNXM1364167; chebi:17898), C20H28O, charge 0, SMILES CC1=C(/C=C/C(C)=C/C=C/C(C)=C/C=O)C(C)(C)CCC1
- O2 (MNXM735438; chebi:15379), O2, charge 0, SMILES O=O
- H2O (WATER; mnx:WATER), H2O, charge 0, SMILES [H]O[H]
- all-trans-retinoate (MNXM1364381; chebi:35291), C20H27O2, charge -1, SMILES CC1=C(/C=C/C(C)=C/C=C/C(C)=C/C(=O)[O-])C(C)(C)CCC1
- H(+) (MNXM1; mnx:PROTON), H, charge 1, SMILES [H+]
- H2O2 (MNXM732620; chebi:16240), H2O2, charge 0, SMILES [H]OO[H]
EC numbers: 1.2.3.1 (aldehyde oxidase); 1.2.3.11 (Transferred entry: 1.2.3.1)

The same reaction in each source database:
- KEGG R02125 (retinal:oxygen oxidoreductase): Retinal + Oxygen + H2O <=> Retinoate + Hydrogen peroxide
- MetaCyc RXN-13681: all-trans-retinal + H2O + dioxygen => all-trans-retinoate + hydrogen peroxide + H+
- Rhea 22520: all-trans-retinal + O2 + H2O = all-trans-retinoate + H2O2 + H(+)
- ModelSEED rxn01531 (Retinal:oxygen oxidoreductase; R02125; retinal oxidase): H2O + O2 + Retinal = H2O2 + H+ + Tretin M
- ModelSEED rxn31763 (Retinal:oxygen oxidoreductase; retinal oxidase; rxn696_x): H2O + O2 + Retinal = H2O2 + H+ + Tretin M
- ModelSEED rxn31765 (Retinal:oxygen oxidoreductase; retinal oxidase; rxn696_p): H2O + O2 + Retinal = H2O2 + H+ + Tretin M
